Pathway figure: Action for the TPM protocol in LGLL
Paper: A promising leap in treating large granular lymphocytic leukemia: reflections on a Multicenter Phase II Study of thalidomide-based therapy. Xue Kong, et al. Blood Sci. 2025 Sep;7(3). PMC12225999, F1
Automatic matches of the figure's words to Homo sapiens gene names (unchecked): SOAT1, STAT1, STAT2, STAT3, STAT4, STAT6, STAT5A, STAT5B, IL6, CXCL8, CCL3, TNF, CD8A, CD8B, JAK1, JAK2, JAK3, TYK2

Caption: Proposed mechanism of action for the TPM protocol in LGLL. In LGLL, clonal expansion of CD8+ T lymphocytes often harbors STAT gene mutations, resulting in aberrant activation of inflammatory signaling cascades. This leads to elevated levels of pro-inflammatory cytokines such as IL-6, IL-8, CCL3, and TNF-α, ultimately contributing to autoimmune manifestations and cytopenias. The TPM protocol, consisting of thalidomide, prednisone, and methotrexate, targets these pathogenic pathways. Thalidomide reduces inflammation through inhibition of TNF-α and other cytokines; methotrexate suppresses clonal lymphocyte proliferation via inhibition of the JAK/STAT signaling pathway; prednisone rapidly mitigates cytopenias. Clinical outcomes of the multicenter phase II trial (n = 52, conducted in 2022) demonstrated a CR rate of 75%, an ORR of 90%, and prolonged PFS. CCL3 = chemokine (C-C motif) ligand 3, CR = complete remission, IL = interleukin-6, JAK = Janus kinase, LGLL = large granular lymphocytic leukemia, ORR = overall response rate, PFS = progression-free survival, STAT = signal transducer and activator of transcription, TPM = thalidomide, prednisone, and methotrexate, TNF-α = tumor necrosis factor-alpha
